MNXR196828: reaction in the MetaNetX namespace

Reaction: gypenoside XVII (MNXM11742) + H2O (WATER) = D-glucose (MNXM1364061) + ginsenoside F2 (MNXM1371025)
Mass and charge balanced.
Compounds:
- gypenoside XVII (MNXM11742; chebi:77155), C48H82O18, charge 0, SMILES CC(C)=CCC[C@](C)(O[C@@H]1O[C@H](CO[C@@H]2O[C@H](CO)[C@@H](O)[C@H](O)[C@H]2O)[C@@H](O)[C@H](O)[C@H]1O)[C@H]1CC[C@]2(C)[C@@H]1[C@H](O)C[C@@H]1[C@@]3(C)CC[C@H](O[C@@H]4O[C@H](CO)[C@@H](O)[C@H](O)[C@H]4O)C(C)(C)[C@@H]3CC[C@]12C
- H2O (WATER; mnx:WATER), H2O, charge 0, SMILES [H]O[H]
- D-glucose (MNXM1364061; chebi:4167), C6H12O6, charge 0, SMILES OC[C@H]1OC(O)[C@H](O)[C@@H](O)[C@@H]1O
- ginsenoside F2 (MNXM1371025; seedM:cpd23237), C42H72O13, charge 0, SMILES CC(C)=CCCC(C)(O[C@@H]1O[C@H](CO)[C@@H](O)[C@H](O)[C@H]1O)[C@H]1CC[C@]2(C)[C@@H]1[C@H](O)C[C@H]1[C@@]3(C)CC[C@H](O[C@@H]4O[C@H](CO)[C@@H](O)[C@H](O)[C@H]4O)C(C)(C)[C@@H]3CC[C@]12C

The same reaction in each source database:
- ModelSEED rxn45320: H2O + gypenoside XVII = D-Glucose + ginsenoside F2
